3-phosphoshikimate 1-carboxyvinyltransferase (gene AROA, UniProt Q9ZKF7, HMDBP12892); also called 5-enolpyruvylshikimate-3-phosphate synthase, EPSP synthase, EPSPS

Organism: Helicobacter pylori J99
EC: 2.5.1.19
Specific function: Catalyzes the transfer of the enolpyruvyl moiety of phosphoenolpyruvate (PEP) to the 5-hydroxyl of shikimate-3-phosphate (S3P) to produce enolpyruvyl shikimate-3-phosphate and inorganic phosphate.
Domains: EPSP_synthase (PF00275)

Associated metabolites
D-Erythrose; Shikimate-3-phosphate

Pathways
Biosynthesis of amino acids (map01230); Biosynthesis of secondary metabolites (map01110); chorismate biosynthesis; Phenylalanine, tyrosine and tryptophan biosynthesis (map00400)

Gene Ontology
Biological process: cellular amino acid biosynthetic process; aromatic amino acid family biosynthetic process; chorismate biosynthetic process
Cellular component: cytoplasm
Molecular function: 3-phosphoshikimate 1-carboxyvinyltransferase activity

References
PMID 9923682